EC 2.1.1.17: phosphatidylethanolamine N-methyltransferase (BRENDA) (part 2 of 3)
Reaction: S-adenosyl-L-methionine + phosphatidylethanolamine = S-adenosyl-L-homocysteine + phosphatidyl-N-methylethanolamine

Shields, D.J.; Lingrell, S.; Agellon, L.B.; Brosnan, J.T.; Vance, D.E. Localization-independent regulation of homocysteine secretion by phosphatidylethanolamine N-methyltransferase (2005), J. Biol. Chem., 280, 27339-27344.
Organisms: Mus musculus
Natural substrates and products: enzyme-mediated secretion of homocysteine correlates with the methyltransferase activity of the enzyme, independently of subcellular localization
Localisation: endoplasmic reticulum
Variants: H196S (protein is barely detectable due to poor expression or rapid degradation); K197S (fails to localize to endoplasmic reticulum, but localize to Golgi apparatus, mutant is catalytically active); K197S/R198S (fails to localize to endoplasmic reticulum, but localize to Golgi apparatus, mutant is catalytically active)

Watkins, S.M.; Zhu, X.; Zeisel, S.H. Phosphatidylethanolamine-N-methyltransferase activity and dietary choline regulate liver-plasma lipid flux and essential fatty acid metabolism in mice (2003), J. Nutr., 133, 3386-3391.
Organisms: Mus musculus
Variants: animals with homozygous disruption of enzyme gene, develop severe steatosis when fed a diet deficient in choline. Animals have substantially diminished concentrations of docosahexaenoic acid and arachidonic acid in plasma
Application: medicine (animals with homozygous disruption of enzyme gene, develop severe steatosis when fed a diet deficient in choline. Animals have substantially diminished concentrations of docosahexaenoic acid and arachidonic acid in plasma)

Gotoh, T.; Ando, N.; Kikuchi, K. A novel method for in vitro radiolabeling and testing enveloped viruses by phosphatidylethanolamine N-methyltransferase and host cell-specific binding (2006), Biotechnol. Bioeng., 94, 1017-1024.
Organisms: Sus scrofa
Protein: phosphatidylethanolamine N-methyltransferase is used to radioisotopically label the envelope of Autographa californica recombinant strain vGFPuv through the methylation of phosphatidylethanolamine. The modification of envelope phospholipids by phosphatidylethanolamine N-methyltransferase does not affect the infectivity of Autographa californica recombinant strain vGFPuv.
Inhibitors (-): the cell toxicity for Spodoptera frugiperda (SF-9) insect cells of the phosphatidylethanolamine N-methyltransferase preparation dissapears, when the phosphatidylethanolamine N-methyltransferase preparation is treated with 100 mg Bio-Beads SM-2 + 10 mg Butyl Toyopearl or 100 g Bio-Beads SM-2 + 10 mg CM Toyopearl.; treatment of the phosphatidylethanolamine N-methyltransferase preparation with the adsorbent Bio-Beads SM-2 decreases the phosphatidylethanolamine N-methyltransferase activity to: 24.1% with 50 mg and 28.6% with 100 mg. Addition of 1% Trition X-100 restores the activity to 90% in the experiment with 100 mg Bio-Beads SM-2.; treatment of the phosphatidylethanolamine N-methyltransferase preparation with the adsorbent Butyl Toyopearl decreases the phosphatidylethanolamine N-methyltransferase activity to: 0.2% with 10 mg; treatment of the phosphatidylethanolamine N-methyltransferase preparation with the adsorbent CM Toyopearl decreases the phosphatidylethanolamine N-methyltransferase activity to: 0.4% with 10 mg
Source tissue: liver

Mueller, H.; Grande, T.; Ahlstr?m, O.; Skrede, A. A diet rich in phosphatidylethanolamine increases plasma homocysteine in mink: a comparison with a soybean oil diet (2005), Br. J. Nutr., 94, 684-690.
Organisms: Neogale vison
Protein: 5-6-months old farm-bred mink. Mink fed on 67LNGB diet (67% extracted lipids from natural gas-utilising bacteria, fed for 25 d, total phosphatidylethanolamine 25.7 mg/g) have a significantly higher homocysteine plasma concentrations, plasma total phospholipids, phosphatidylcholine, lysophosphatidylcholine and phospholipids are significantly lower and the phosphatidylethanolamine:phosphatidylcholine ratio in plasma increases significantly compared to SB diet (0% extracted lipids from natural gas-utilising bacteria, but 100% soyabean oil, fed for 25 d, total phosphatidylethanolamine 0.04 mg/g). Plasma homocysteine is negatively correlated with phosphatidylcholine (r = -0.74). There is a significant negative correlation between plasma homocysteine and total phospholipids (r = -0.022). Faecal excretion of phosphatidylcholine, lysophosphatidylcholine and phosphatidylethanolamine is higher in the mink fed the 67LNGB diet than in those fed the SB diet, and significantly higher in mink fed the 67LNGB diet than in animal fed the 17LNGB (17% extraceted lipids from natural gas-utilising bacteria, fed for 25 d, total phosphatidylethanolamine 2.6 mg/g) diet.
Source tissue: blood plasma; feces

Zhu, X.; Zeisel, S.H. Gene expression profiling in phosphatidylethanolamine N-methyltransferase knockout mice (2005), Brain Res. Mol. Brain Res., 134, 239-255.
Organisms: Mus musculus
Protein: fetuses (embryonic day 17) Pemt -/- and wild type mice and 12-week-old Pemt -/- and wild type mice. For E17 fetal brain microarrays, 11 separate oligoarrays (comparing wild type and Pemt -/-) including 4 dye-flip experiments are perfomed and indentified differntially expressed genes: 107 significant genes with increased expression and 379 significant genes with decreased expression. For adult brain microarrays, 8 separate oligoarrays (comparing wild type and Pemt -/-) including 4 dye-flip experiments are perfomed and identified differentially expressed genes: 381 significant genes with increased expression and 1037 significant genes with decreased expression.
Natural substrates and products: phosphatidylethanolamine N-methyltransferase is the key enzyme for endogenous biosynthesis of phosphatidylcholine.
Source tissue: brain
Names used: PEMT

Igolnikov, A.C.; Green, R.M. Mice heterozygous for the Mdr2 gene demonstrate decreased PEMT activity and diminished steatohepatitis on the MCD diet (2006), J. Hepatol., 44, 586-592.
Organisms: Mus musculus
Protein: Mdr2 (+/-), Mdr2 (+/+) and wild type FVB/NJ female mice, 8-10 weeks old
Substrates and products: Mdr2 (+/-) and Mdr2 (+/+) mice have similar S-adenosylmethionine levels at 0 and 7 days on methionine and choline deficient diet, Mdr2 (+/-) mice have significantly higher S-adenosylmethionine levels after 30 days on methionine and choline deficient diet (40.2 vs. 6.1 nmol/g).; product: S-adenosylhomocysteine levels are significantly lower in Mdr2 (+/-) compared to Mdr2 (+/+) mice at 0 days (33.4 vs. 41.9 nmol/g) and 7 days on methionine and choline deficient diet (16.0 vs. 42.9 nmol/g).
Specific activity: phosphatidylethanolamine N-methyltransferase activity is significantly lower in Mdr2 (+/-) compared to Mdr2 (+/+) mice: 1.20 nmol/mg/min vs. 1.98 nmol/mg/min. After 7 days on methionine and choline deficient diet enzyme activity is: Mdr2 (+/-) = 1.31 nmol/mg/min vs. Mdr2 (+/+) = 1.96 nmol/mg/min. After 30 days on methionine and choline deficient diet enzyme activity is: Mdr2 (+/-) = 1.60 nmol/mg/min vs. Mdr2 (+/+) = 1.99 nmol/mg/min
Source tissue: liver
Names used: PEMT

Kharbanda, K.K.; Mailliard, M.E.; Baldwin, C.R.; Beckenhauer, H.C.; Sorrell, M.F.; Tuma, D.J. Betaine attenuates alcoholic steatosis by restoring phosphatidylcholine generation via the phosphatidylethanolamine methyltransferase pathway (2007), J. Hepatol., 46, 314-321.
Organisms: Rattus norvegicus
Protein: Pemt (Q08388) (male Wistar rats weighing 180-200 g. 30-40% less phosphatidylcholine is generated in hepatocytes from ethanol-fed rats as compared to controls. Hepatocytes isolated from rats fed the betaine-supplemented ethanol diet have significantly higher phosphatidylcholine generation compared to hepatocytes from ethanol-fed rats.; Pemt (Q08388): male Wistar rats)
Natural substrates and products: 3 S-adenosyl-L-methionine + phosphatidylethanolamine -> 3 S-adenosyl-L-homocysteine + phosphatidylcholine + 2 H+ (betaine attenuates alcoholic steatosis by restoring phosphatidylcholine generation via the phosphatidylethanolamine methyltransferase pathway, overview)
Substrates and products: 3 S-adenosyl-L-methionine + phosphatidylethanolamine -> 3 S-adenosyl-L-homocysteine + phosphatidylcholine + 2 H+; the total hepatic S-adenosylmethionine levels remain unchanged by ethanol consumption for 4 weeks; product: S-adenosylhomocysteine levels increase by ethanol consumption for 4 weeks. The S-adenosylmethionine:S-adenosylhomocysteine ratios are significantly lower in ethanol fed rats. Supplementation of betaine in the ethanol diet increases the hepatocellular S-adenosylmethionine:S-adenosylhomocysteine ratios to values that are statistically similar to those from rats fed the regular control diet. There is an significant inverse relationship between triglycerids and S-adenosylmethionine:S-adenosylhomocysteine ratio (r = - 0.36).
Cofactors: S-adenosyl-L-methionine
Activators (+): betaine (attenuates alcoholic steatosis by restoring phosphatidylcholine generation via the phosphatidylethanolamine methyltransferase pathway, the effect is enhanced by ethanol, which alone has no effect on expression levels of the enzyme, overview); ethanol (enhances the inducing and protecting effects of betaine on the enzyme, alone has only a slightly activating effect on the enzyme activity, overview)
Specific activity: there is a significant positive linear relationship between phosphatidylethanolamine N-methyltransferase activity and S-adenosylmethionine:S-adenosylhomocysteine ratio (r = 0.45). There is a significant inverse relationship between phosphatidylethanolamine N-methyltransferase activity and triglycerids. The metabolic conversion of radiolabeled phosphatidylethanolamine to phosphatidylcholine over 3 h incubation period is taken as a measure of phosphatidylethanolamine N-methyltransferase.
Source tissue: hepatocyte; liver
pH optimum: 7.4 (assay at)
Temperature optimum: 37 °C (assay at)
Names used: PEMT

Hartz, C.S.; Nieman, K.M.; Jacobs, R.L.; Vance, D.E.; Schalinske, K.L. Hepatic phosphatidylethanolamine N-methyltransferase expression is increased in diabetic rats (2006), J. Nutr., 136, 3005-3009.
Organisms: Rattus norvegicus
Protein: male Sprague-Dawley rats of 125-149 g. Diabetes and all-trans-retinoic acid administration decrease the hepatic phosphatidylethanolamine:phosphatidylcholine ratio by 37% compared to control values
Specific activity: the activity of phosphatidylethanolamine N-methyltransferase increases (58% higher on day 5, 72% higher on day 7) over 7 d following the injection of streptozotocin (injection of 60 mg/kg on day 0). Diabetes increases the phosphatidylethanolamine N-methyltransferase activity and abundance. Administration of all-trans-retinoic acid alone or in combination with streptozotocin has no effect on phosphatidylethanolamine N-methyltransferase activity. Phosphatidylethanolamine N-methyltransferase activity and abundance in the streptozotocin + insulin group is not significantly different from control values. The enzymatic activity of phosphatidylethanolamine N-methyltransferase is determined by measuring the incorporation of radiolabled methyl groups from S-adenosyl-L-[methyl-3H]methionine into phospholipids.
Source tissue: liver
Names used: PEMT

Li, Z.; Agellon, L.B.; Vance, D.E. A role for high density lipoproteins in hepatic phosphatidylcholine homeostasis (2007), Biochim. Biophys. Acta, 1771, 893-900.
Organisms: Mus musculus
Protein: C57BL/6 and 129/J mice
Natural substrates and products: a striking gender-specific conservation of choline in female mice does not occur in male mice
Cofactors: S-adenosyl-L-methionine
Source tissue: hepatocyte (primary culture); liver
Variants: enzyme-deficient female Pemt-/- mice maintain hepatic PC/total choline levels during the first day of choline deprivation and escaped liver damage whereas male Pemt-/- mice do not, plasma phosphocholine levels in high-density lipoproteins are higher in male Pemt-/- mice than those in females before choline deprivation, overview
Names used: PEMT

Resseguie, M.; Song, J.; Niculescu, M.D.; da Costa, K.; Randall, T.A.; Zeisel, S.H. Phosphatidylethanolamine N-methyltransferase (PEMT) gene expression is induced by estrogen in human and mouse primary hepatocytes (2007), FASEB J., 21, 2622-2632.
Organisms: Homo sapiens, Mus musculus
Protein: PEMT (Q9UBM1) [Homo sapiens]; Pemt (Q61907) (male C57BL/6J mice) [Mus musculus]
Cofactors: S-adenosyl-L-methionine [Homo sapiens, Mus musculus]
Activators (+): 17-beta-estradiol induces the enzyme in hepatocytes [Homo sapiens, Mus musculus]
Source tissue: hepatocyte [Homo sapiens, Mus musculus]
Cloning: DNA and amino acid sequence determination and analysis including a estrogen response sequence, the PEMT gene has three unique transcription start sites, which are indicative of either multiple promoters and/or alternative splicing [Homo sapiens, Mus musculus]
Names used: PEMT [Homo sapiens, Mus musculus]

Xu, X.; Gammon, M.D.; Zeisel, S.H.; Lee, Y.L.; Wetmur, J.G.; Teitelbaum, S.L.; Bradshaw, P.T.; Neugut, A.I.; Santella, R.M.; Chen, J. Choline metabolism and risk of breast cancer in a population-based study (2008), FASEB J., 22, 2045-2052.
Organisms: Homo sapiens
Protein: PEMT (Q9UBM1)
Natural substrates and products: only reaction for de novo synthesis of choline in the body via methylation of phosphatidylethanolamine to form phosphatidylcholine
Source tissue: breast cancer cell
Variants: the PEMT G774C, i.e. rs12325817, and the CHDH G432T, i.e. rs12676, polymorphisms, causing PEMT GG genotype and the variant CC genotype, are related to breast cancer risk, while the BHMT rs3733890 polymorphism of the enzyme is not associated with breast cancer risk, genotyping, overview; V175M (the naturally occuring mutation is associated with diminished enzyme activity and may confer susceptibility to nonalcoholic fatty liver disease)
Cloning: DNA and amino acid sequence determination and analysis, population-based PEMT genotyping, overview
Names used: PEMT

Vance, D.E.; Li, Z.; Jacobs, R.L. Hepatic phosphatidylethanolamine N-methyltransferase, unexpected roles in animal biochemistry and physiology (2007), J. Biol. Chem., 282, 33237-33241.
Organisms: Mus musculus
Natural substrates and products: physiological functions of phosphatidylcholine, mutational analysis, overview
Cofactors: S-adenosyl-L-methionine
Localisation: endoplasmic reticulum membrane; mitochondrial membrane
Source tissue: liver
Variants: construction of Pemt-/- mice lacking all enzyme activity, but with no abnormal phenotype, normal hepatocyte morphology, normal plasma lipid levels, and no differences in bile composition compared to the wild-type mice, but the phenotype is altered after withdrawal of phosphatidylcholine and production of it, overview. In the liver-specific CTP:phosphocholine cytidylyltransferase alpha knock-out mice, PEMT activity is increased nearly 2fold above control levels. The double knockout mutant shows a dramatic decrease in hepatic phosphatidylcholine, overview
Cloning: the PEMT gene is localized to chromosome 11 and spans 25 kb with seven exons and six introns, expression analysis
Names used: PEMT

Zhao, Y.; Su, B.; Jacobs, R.L.; Kennedy, B.; Francis, G.A.; Waddington, E.; Brosnan, J.T.; Vance, J.E.; Vance, D.E. Lack of phosphatidylethanolamine N-methyltransferase alters plasma VLDL phospholipids and attenuates atherosclerosis in mice (2009), Arterioscler. Thromb. Vasc. Biol., 29, 1349-1355.
Organisms: Mus musculus
Substrates and products: S-adenosyl-L-methionine + phosphatidyl-N-methylethanolamine -> S-adenosyl-L-homocysteine + phosphatidyl-N,N-dimethylethanolamine
Function: malfunction (PEMT deficiency reduces plasma homocysteine by 34% to 52% in mice deficient in both PEMT and low-density lipoprotein receptors, deletion of PEMT modestly reduces hepatic very low density lipoprotein secretion in low-density lipoprotein receptors knockout mice and alters the rate of very low density lipoprotein clearance from plasma)
Source tissue: liver
Names used: PEMT

Jun, D.W.; Han, J.H.; Jang, E.C.; Kim, S.H.; Kim, S.H.; Jo, Y.J.; Park, Y.S.; Chae, J.D. Polymorphisms of microsomal triglyceride transfer protein gene and phosphatidylethanolamine N-methyltransferase gene in alcoholic and nonalcoholic fatty liver disease in Koreans (2009), Eur. J. Gastroenterol. Hepatol., 21, 667-672.
Organisms: Homo sapiens
Substrates and products: S-adenosyl-L-methionine + phosphatidyl-N-methylethanolamine -> S-adenosyl-L-homocysteine + phosphatidyl-N,N-dimethylethanolamine
Variants: V175M (mutant with diminished activity, the PEMT polymophism is not associated with alcoholic and nonalcoholic fatty liver disease)
Names used: PEMT

Ivanov, A.; Nash-Barboza, S.; Hinkis, S.; Caudill, M.A. Genetic variants in phosphatidylethanolamine N-methyltransferase and methylenetetrahydrofolate dehydrogenase influence biomarkers of choline metabolism when folate intake is restricted (2009), J. Am. Diet. Assoc., 109, 313-318.
Organisms: Homo sapiens
Substrates and products: S-adenosyl-L-methionine + phosphatidyl-N-methylethanolamine -> S-adenosyl-L-homocysteine + phosphatidyl-N,N-dimethylethanolamine
Variants: V175M (the mutation causes a loss of function and an increased risk of nonalcoholic fatty liver disease)
Names used: PEMT

Hacker, S.; Sohlenkamp, C.; Aktas, M.; Geiger, O.; Narberhaus, F. Multiple phospholipid N-methyltransferases with distinct substrate specificities are encoded in Bradyrhizobium japonicum (2008), J. Bacteriol., 190, 571-580.
Organisms: Bradyrhizobium japonicum, Bradyrhizobium japonicum USDA 110
Protein: strain USDA110 [Bradyrhizobium japonicum, Bradyrhizobium japonicum USDA 110]
Substrates and products: S-adenosyl-L-methionine + phosphatidyl-N-methylethanolamine -> S-adenosyl-L-homocysteine + phosphatidyl-N,N-dimethylethanolamine [Bradyrhizobium japonicum, Bradyrhizobium japonicum USDA 110]
Cloning: expressed in Escherichia coli BL21(DE3) cells [Bradyrhizobium japonicum]
Names used: PEMT [Bradyrhizobium japonicum]; phospholipid N-methyltransferase [Bradyrhizobium japonicum]; PmtA [Bradyrhizobium japonicum]; PmtX1 [Bradyrhizobium japonicum]; PmtX3 [Bradyrhizobium japonicum]

Caudill, M.A.; Dellschaft, N.; Solis, C.; Hinkis, S.; Ivanov, A.A.; Nash-Barboza, S.; Randall, K.E.; Jackson, B.; Solomita, G.N.; Vermeylen, F. Choline intake, plasma riboflavin, and the phosphatidylethanolamine N-methyltransferase G5465A genotype predict plasma homocysteine in folate-deplete Mexican-American men with the methylenetetrahydrofolate reductase 677TT genotype (2009), J. Nutr., 139, 727-733.
Organisms: Homo sapiens
Substrates and products: S-adenosyl-L-methionine + phosphatidyl-N-methylethanolamine -> S-adenosyl-L-homocysteine + phosphatidyl-N,N-dimethylethanolamine
Variants: the A5465G variant form of the PEMT protein is less able to compete for S-adenosyl-L-methionine especially in a folate deplete-environment and is linked to fatty liver disease
Names used: PEMT

Li, Z.; Agellon, L.B.; Vance, D.E. The role of phosphatidylethanolamine methyltransferase in a mouse model of intrahepatic cholestasis (2011), Biochim. Biophys. Acta, 1811, 278-283.
Organisms: Mus musculus
Function: malfunction (lack of PEMT decreases liver damage in Abcb4-/- mice caused by exposure of the liver to excess bile acids. PEMT deficiency affects intestinal Na+ absorption resulting in an impaired Na+ concentration gradient along the length of the small intestine and abnormal absorption of bile acids mediated by apical sodium-dependent bile acid transporter)
Application: medicine (inhibition of PEMT and/or reduction of intestinal sodium concentration may be helpful in attenuating liver damage and prolonging hepatic function in intrahepatic cholestasis)
Names used: PEMT; phosphatidylethanolamine N-methyltransferase

Morrill, G.; Kostellow, A.; Askari, A. Progesterone modulation of transmembrane helix-helix interactions between the -subunit of Na/K-ATPase and phospholipid N-methyltransferase in the oocyte plasma membrane (2010), BMC Struct. Biol., 10, 12.
Organisms: Lithobates pipiens
Activators (+): progesterone (physiological levels of progesterone activate PE-NMT and sphingomyelin synthase)
Source tissue: oocyte (plasma membranes from Rana oocytes are used)
pH optimum: 7.5 (assay at)
Temperature optimum: 20 °C (assay at)
Names used: PE-NMT; phosphatidylethanolamine-N-methyltransferase

Morita, S.Y.; Ikeda, N.; Horikami, M.; Soda, K.; Ishihara, K.; Teraoka, R.; Terada, T.; Kitagawa, S. Effects of phosphatidylethanolamine N-methyltransferase on phospholipid composition, microvillus formation and bile salt resistance in LLC-PK1 cells (2011), FEBS J., 278, 4768-4781.
Organisms: Homo sapiens
Protein: PEMT (Q9UBM1)
Function: physiological function (expression of PEMT increases the cellular phosphatidylcholine (PC) content, lowers the phosphatidylethanolamine (PE) content, but has no effect on the sphingomyelin content. Consequently, PEMT expression leads to reductions in PE/PC and sphingomyelin /PC ratios. PEMT expression enhances the resistance to duramycin and lysenin. PEMT expression increases the diameter of microvilli. The expression of PEMT results in reduced resistance to unconjugated bile salts, but in increased resistance to conjugated bile salts)
Molecular weight: 19000 Da (SDS-PAGE)
Cloning: a LLC-PK1 cell line stably expressing PEMT shorter isoform (LLC-PK1 /PEMT) is established
Names used: PEMT shorter isoform; phosphatidylethanolamine N-methyltransferase

Aktas, M.; Gleichenhagen, J.; Stoll, R.; Narberhaus, F. S-adenosylmethionine-binding properties of a bacterial phospholipid N-methyltransferase (2011), J. Bacteriol., 193, 3473-3481.
Organisms: Agrobacterium tumefaciens
Variants: D106A (protein completely insoluble and thus inactive); D106E (protein insoluble); E58A (mutant is inactive, CD spectroscopy profile similar to wild-type); E84A (mutant is inactive, CD spectroscopy profile similar to wild-type); G162A (mutant as active as wild-type, CD spectroscopy profile similar to wild-type); G60A (mutant produces only traces of monomethylphosphatidylethanolamine and no dimethylphosphatidylethanolamine and phosphatidylcholine, CD spectroscopy profile similar to wild-type); G62A (mutant produces only traces of monomethylphosphatidylethanolamine and no dimethylphosphatidylethanolamine and phosphatidylcholine, CD spectroscopy profile similar to wild-type); G64A (protein completely insoluble and thus inactive); P61A (mutant as active as wild-type, CD spectroscopy profile similar to wild-type)
Cloning: expressed in Escherichia coli
Names used: phospholipid N-methyltransferase; PmtA

Cole, L.K.; Vance, D.E. A role for Sp1 in transcriptional regulation of phosphatidylethanolamine N-methyltransferase in liver and 3T3-L1 adipocytes (2010), J. Biol. Chem., 285, 11880-11891.
Organisms: Mus musculus
Expression: up-regulated (PEMT mRNA and protein levels increase dramatically in 3T3-L1 cells upon differentiation to adipocytes. Expression is regulated through transcription factor Sp1)
Source tissue: 3T3-L1 cell
Names used: PEMT; phosphatidylethanolamine N-methyltransferase

Pynn, C.J.; Henderson, N.G.; Clark, H.; Koster, G.; Bernhard, W.; Postle, A.D. Specificity and rate of human and mouse liver and plasma phosphatidylcholine synthesis analyzed in vivo (2011), J. Lipid Res., 52, 399-407.
Organisms: Homo sapiens
Function: physiological function (the PEMT pathway in human liver is selective for polyunsaturated phosphatidylcholine species, especially those containing docosahexaenoic acid)
Source tissue: liver
Application: medicine (a multiple isotopomer distribution analysis approach is presented, based on transfer of deuterated methyl groups to S-adenosylmethionine and subsequent sequential methylations of phosphatidylethanolamine, to quantify absolute flux rates through the PEMT pathway that are applicable to studies of liver dysfunction in clinical studies)
Names used: PEMT; phosphatidylethanolamine N-methyltransferase

Athamena, A.; Trajkovic-Bodennec, S.; Brichon, G.; Zwingelstein, G.; Bodennec, J. Synthesis of phosphatidylcholine through phosphatidylethanolamine N-methylation in tissues of the mussel Mytilus galloprovincialis (2011), Lipids, 46, 1141-1154.
Organisms: Mytilus galloprovincialis
Source tissue: blood plasma; digestive gland (phosphatidylethanolamine N-methyltransferase assays demonstrate salinity-dependent activities in the digestive gland and hemocytes); hemocyte (phosphatidylethanolamine N-methyltransferase assays demonstrate salinity-dependent activities in the digestive gland and hemocytes)
Temperature optimum: 20 °C (assay at)
Names used: phosphatidylethanolamine N-methyltransferase

Kobayashi, S.; Mizuike, A.; Horiuchi, H.; Fukuda, R.; Ohta, A. Mitochondrially-targeted bacterial phosphatidylethanolamine methyltransferase sustained phosphatidylcholine synthesis of a Saccharomyces cerevisiae DELTApem1 DELTApem2 double mutant without exogenous choline supply (2014), Biochim. Biophys. Acta, 1841, 1264-1271.
Organisms: Acetobacter aceti, Acetobacter aceti NBRC 3283
Function: physiological function (recombinant expression of phosphatidylethanolamine methyltransferase from Acetobacter aceti, fused with a mitochondrial targeting signal from yeast, in Saccharomyces cerevisiae. The expression suppresses the choline auxotrophy of a double deletion mutant of endogenous phosphatidylethanolamine methyltransferases PEM1 and PEM2 and enables synthesis of phosphatidylcholine in the absence of choline. This growth suppression is observed even if the Kennedy pathway is inactivated by the repression of PCT1 encoding CTP:phosphocholine cytidylyltransferase) [Acetobacter aceti]
Application: analysis (development of A system that transports phosphatidylethanolamine to the mitochondria where it is methylated to phosphatidylcholine and phosphatidylcholine is transported back to other organelles and supports the growth of the mutants defective in phosphatidylcholine synthesis) [Acetobacter aceti]

Valtolina, C.; Vaandrager, A.B.; Favier, R.P.; Robben, J.H.; Tuohetahuntila, M.; Kummeling, A.; Jeusette, I.; Rothuizen, J. No up-regulation of the phosphatidylethanolamine N-methyltransferase pathway and choline production by sex hormones in cats (2015), BMC Vet. Res., 11, 280.
Organisms: Felis catus
Protein: M3W4J4
Function: physiological function (hepatic PEMT activity does not differ between intact female and male cats and no changes upon spaying/neutering are observed. No significant differences in liver phosphatidylcholine content and PEMT-specific polyunsaturated phosphatidylcholine species are found between the sexes and before or after spaying/neutering)
Source tissue: liver
Names used: PEMT

Tajuddin, S.M.; Amaral, A.F.; Fernandez, A.F.; Chanock, S.; Silverman, D.T.; Tardon, A.; Carrato, A.; Garcia-Closas, M.; Jackson, B.P.; Torano, E.G.; Marquez, M.; Urdinguio, R.G.; Garcia-Closas, R.; Rothman, N.; Kogevinas, M.; Real, F.X.; Fraga, M.F.; Malats, N.; Malats, N. LINE-1 methylation in leukocyte DNA, interaction with phosphatidylethanolamine N-methyltransferase variants and bladder cancer risk (2014), Br. J. Cancer, 110, 2123-2130.
Organisms: Homo sapiens
Application: medicine (both low and high levels of global DNA methylation are associated with the risk of bladder cancer. This risk follows a nonlinear association with LINE-1 methylation which significantly increases among individuals homozygous for the major allele of five single-nucleotide polymorphisms located in the phosphatidylethanolamine N-methyltransferase gene)

Danne, L.; Aktas, M.; Gleichenhagen, J.; Grund, N.; Wagner, D.; Schwalbe, H.; Hoffknecht, B.; Metzler-Nolte, N.; Narberhaus, F. Membrane-binding mechanism of a bacterial phospholipid N-methyltransferase (2015), Mol. Microbiol., 95, 313-331.
Organisms: Agrobacterium tumefaciens
Localisation: membrane (enzyme attaches to the membrane via electrostatic interactions with anionic lipids, which do not serve as substrate. Increasing phosphatidylcholine concentrations trigger membrane dissociation suggesting that membrane binding of PmtA is negatively regulated by its end product phosphatidylcholine. alpha-Helical regions alphaA and alphaF contribute to membrane binding. The latter undergoes a structural transition from disordered to alpha-helical conformation in the presence of anionic lipids. The basic amino acids R8 and K12 and the hydrophobic amino acid F19 are critical for membrane binding by alphaA as well as for activity of full-length PmtA)
Variants: DeltaN30 (truncated PmtA variant missing the first 30 amino acids, completely inactive); F19A (inactive); K6Q/R8Q/K12Q (mutant produced wild-type-like amounts of the first intermediate monomethyl-phosphatidylethanolamine (C18:1) and reduced amounts of dimethyl-phosphatidylethanolamine (C18:1) and phosphatidylcholine); R18Q/K21Q/K28Q/K29Q (mutations of the positively charged residues in the C-terminal part of the alphaA helix, do not influence polar localization)
Names used: PmtA

Gao, X.; van der Veen, J.N.; Vance, J.E.; Thiesen, A.; Vance, D.E.; Jacobs, R.L. Lack of phosphatidylethanolamine N-methyltransferase alters hepatic phospholipid composition and induces endoplasmic reticulum stress (2015), Biochim. Biophys. Acta, 1852, 2689-2699 .
Organisms: Mus musculus
Protein: Pemt (Q61907)
Function: physiological function (In chow-fed Pemt-/- mice, the hepatic phosphatidylcholine/phosphatidylethanolamine ratio in the ER is lower than in Pemt+/+ mice, and levels of ER stress markers, CHOP and BIP, are higher without activation of the unfolded protein response. In livers of high-fat-diet-fed Pemt-/- mice the ER has a lower phosphatidylcholine/phosphatidylethanolamine ratio, and exhibits more ER stress and unfolded protein response activation. The unfolded protein response is repressed in McArdle cells expressing PEMT compared with those lacking PEMT)
Application: medicine (PEMT deficiency reduces the phosphatidylcholine/phosphatidylethanolamine ratio in the ER and induces ER stress,which sensitizes the mice to high-fat-induced steatohepatitis)
Names used: PEMT

Presa, N.; Clugston, R.D.; Lingrell, S.; Kelly, S.E.; Merrill, A.H.; Jana, S.; Kassiri, Z.; Gomez-Munoz, A.; Vance, D.E.; Jacobs, R.L.; van der Veen, J.N. Vitamin E alleviates non-alcoholic fatty liver disease in phosphatidylethanolamine N-methyltransferase deficient mice (2019), Biochim. Biophys. Acta, 1865, 14-25 .
Organisms: Mus musculus
Protein: Pemt (Q61907)
Function: physiological function (in Pemt-/- mice, treatment with vitamin E (0.5 g/kg) for 3 weeks improves very low-density lipoprotein-triglyceride secretion and normalizes cholesterol metabolism, but fails to reduce hepatic triglyceride content. Vitamin E treatment is able to reduce hepatic oxidative stress, inflammation and fibrosis. Pemt-/- mice fed a high-fat diet show abnormal ceramide metabolism, with elevation of ceramides and other sphingolipids and higher expression of mRNAs for acid ceramidase (Asah1) and ceramide kinase (Cerk))
Application: medicine (in Pemt-/- mice, treatment with vitamin E (0.5 g/kg) for 3 weeks improves very low-density lipoprotein-triglyceride secretion and normalizes cholesterol metabolism, but fails to reduce hepatic triglyceride content. Vitamin E treatment is able to reduce hepatic oxidative stress, inflammation and fibrosis. Pemt-/- mice fed a high-fat diet show abnormal ceramide metabolism, with elevation of ceramides and other sphingolipids and higher expression of mRNAs for acid ceramidase (Asah1) and ceramide kinase (Cerk))

Zufferey, R. In vitro assay to measure phosphatidylethanolamine methyltransferase activity (2016), J. Vis. Exp., 107, e53302 .
Organisms: Leishmania sp.
Substrates and products: S-adenosyl-L-methionine + phosphatidylethanolamine -> S-adenosyl-L-homocysteine + phosphatidyl-N-methylethanolamine
Application: analysis (simple cell-free enzymatic assay that measures the transfer of tritiated methyl group(s) from S-[methyl-3H]adenosyl-L-methionine onto phosphatidylethanolamine using whole cell extracts as an enzyme source. The resulting methylated forms of phosphatidylethanolamine are hydrophobic and can be separated from water soluble S-[methyl-3H]adenosyl-L-methionine by organic extraction)